Tnfrsf23 (MGI:MGI:1930269)
GO-CAM causal activity model. Organism: Mus musculus.

Annotated activities:
- Tnfrsf23 acts causally upstream of or within negative regulation of extrinsic apoptotic signaling pathway via death domain receptors [PMID 12466268]
- Tnfrsf23 has protein binding; input Tnfsf10 [PMID 12466268]
Other statements:
- Tnfrsf23 (located in external side of plasma membrane) [PMID 12466268]